Triacylglycerol (18:1(11Z)/18:1(9Z)/18:1(9Z)) (cpd30590) in ModelSEED biochemistry

Formed in:
- Oleoyl-CoA + 1,2-Diacyl-sn-glycerol (1-(11Z)-octadecenoyl,2-(9Z)-octadecenoyl, 18:1(11Z)/18:1(9Z)) <=> CoA + Triacylglycerol (18:1(11Z)/18:1(9Z)/18:1(9Z)) (rxn34826)
- 1-Hexadecanoyl-2-(9Z-octadecenoyl)-sn-glycero-3-phosphate + 1,2-Diacyl-sn-glycerol (1-(11Z)-octadecenoyl,2-(9Z)-octadecenoyl, 18:1(11Z)/18:1(9Z)) <=> 1-hexadecanoyl-sn-glycerol 3-phosphate + Triacylglycerol (18:1(11Z)/18:1(9Z)/18:1(9Z)) (rxn35062)
- 1,2-Diacyl-sn-glycerol (1-(11Z)-octadecenoyl,2-(9Z)-octadecenoyl, 18:1(11Z)/18:1(9Z)) + 1-octadecanoyl,2-(9Z)-octadecenoyl-sn-glycerol 3-phosphate <=> 1-octadecanoyl-sn-glycerol 3-phosphate + Triacylglycerol (18:1(11Z)/18:1(9Z)/18:1(9Z)) (rxn35063)
- 1,2-Diacyl-sn-glycerol (1-(11Z)-octadecenoyl,2-(9Z)-octadecenoyl, 18:1(11Z)/18:1(9Z)) + 1-(11Z)-octadecenoyl,2-(9Z)-octadecenoyl-sn-glycerol 3-phosphate <=> 1-octadec-11-enoyl-sn-glycerol 3-phosphate + Triacylglycerol (18:1(11Z)/18:1(9Z)/18:1(9Z)) (rxn35064)
- 1,2-Diacyl-sn-glycerol (1-(11Z)-octadecenoyl,2-(9Z)-octadecenoyl, 18:1(11Z)/18:1(9Z)) + 1,2-di-(9Z)-octadecenoyl-sn-glycerol 3-phosphate <=> 1-octadec-9-enoyl-sn-glycerol 3-phosphate + Triacylglycerol (18:1(11Z)/18:1(9Z)/18:1(9Z)) (rxn35065)
Consumed in:
- H2O + Triacylglycerol (18:1(11Z)/18:1(9Z)/18:1(9Z)) <=> H+ + 1,2-Diacyl-sn-glycerol (1-(11Z)-octadecenoyl,2-(9Z)-octadecenoyl, 18:1(11Z)/18:1(9Z)) + octadecenoate (18:1(9Z)) (rxn35120)